# BioQ regulon

Organism: Brevibacterium linens BL2
Source: RegPrecise 3
Regulator type: Transcription factor
Regulation mode: repressor
Size: 8 genes in 3 operons
Method: comparative genomics reconstruction; positions are relative to the first gene's start codon

Regulated operons:
Operon bioB2
  Site: ATTGAACACTGTTCAGG at -68 (score 6)
  bioB2 (BlinB01003562): biotin synthase
Operon bioY-bioM-bioN
  Site: CCTGAACAGTGTTCAGT at -21 (score 5.8)
  bioY (BlinB01002267): Substrate-specific component BioY of biotin ECF transporter
  bioM (BlinB01002268): ATPase component BioM of energizing module of biotin ECF transporter
  bioN (BlinB01002269): Transmembrane component BioN of energizing module of biotin ECF transporter
Operon bioB-bioA-bioF-bioD
  Site: CCTGAACAGTGTTCAAT at -23 (score 6)
  bioB (BlinB01003681): biotin synthase
  bioA (BlinB01003680): adenosylmethionine-8-amino-7-oxononanoate aminotransferase
  bioF (BlinB01003679): 8-amino-7-oxononanoate synthase
  bioD (BlinB01003678): dethiobiotin synthetase

Biological process: Biotin biosynthesis
Effector: Biotin
Regulator family: TetR
Regulator locus tag: BlinB01000973
Regulog: BioQ - Actinomycetales
